Text mining of the figure suggests these Homo sapiens genes: RHEB, PTEN, TSC1, TSC2, MTOR, BAD, PDK1

Caption: Central role of AKT in the Pi3K/AKT/mTOR pathway in breast cancer.
Paper: Targeting AKT in ER-Positive HER2-Negative Metastatic Breast Cancer: From Molecular Promises to Real Life Pitfalls?. Benoîte Mery, et al. Int J Mol Sci. 2021 Dec;22(24):13512. PMC8706716, F1
Pathway figure: Targeting AKT in ER-Positive HER2-Negative Metastatic Breast Cancer: From Molecular Promises to Real Life Pitfalls?
